TNF signaling

Organism: Homo sapiens
Source: Reactome R-HSA-75893; GO: tumor necrosis factor-mediated signaling pathway (GO:0033209)

The inflammatory cytokine tumor necrosis factor alpha (TNF-α) is expressed in immune and nonimmune cell types including macrophages, T cells, mast cells, granulocytes, natural killer (NK) cells, fibroblasts, neurons, keratinocytes and smooth muscle cells as a response to tissue injury or upon immune responses to pathogenic stimuli (Köck A. et al. 1990; Dubravec DB et al. 1990; Walsh LJ et al. 1991; te Velde AA et al. 1990; Imaizumi T et al. 2000). TNF-α interacts with two receptors, namely TNF receptor 1 (TNFR1) and TNF receptor 2 (TNFR2). Activation of TNFR1 can trigger multiple signal transduction pathways inducing inflammation, proliferation, survival or cell death (Ward C et al. 1999; Micheau O and Tschopp J 2003; Widera D et al. 2006). Whether a TNF-α-stimulated cell will survive or die is dependent on autocrine/paracrine signals, and on the cellular context.
TNF binding to TNFR1 results initially in the formation of complex I that consists of TNFR1, TRADD (TNFR1-associated death domain), TRAF2 (TNF receptor associated factor-2), RIPK1 (receptor-interacting serin/threonine protein kinase 1), and E3 ubiquitin ligases BIRC2,BIRC3 (cIAP1/2,cellular inhibitor of apoptosis) and LUBAC (Micheau O and Tschopp J 2003). The conjugation of ubiquitin chains by BIRC2/3 and LUBAC (composed of HOIP, HOIL-1 and SHARPIN ) to RIPK1 allows further recruitment and activation of the TAK1 (also known as mitogen-activated protein kinase kinase kinase 7 (MAP3K7)) complex and IκB kinase (IKK) complex. TAK1 and IKK phosphorylate RIPK1 to limit its cytotoxic activity and activate both nuclear factor kappa‐light‐chain‐enhancer of activated B cells (NFkappaB) and mitogen‐activated protein (MAP) kinase signaling pathways promoting cell survival by induction of anti-apoptotic proteins such as BIRC, cellular FLICE (FADD-like IL-1β-converting enzyme)-like inhibitory protein (cFLIP) and secretion of pro-inflammatory cytokines (TNF and IL-6). When the survival pathway is inhibited, the TRADD:TRAF2:RIPK1 detaches from the membrane-bound TNFR1 signaling complex and recruits Fas-associated death domain-containing protein (FADD) and procaspase-8 (also known as complex II). Once recruited to FADD, multiple procaspase-8 molecules interact via their tandem death-effector domains (DED), thereby facilitating both proximity-induced dimerization and proteolytic cleavage of procaspase-8, which are required for initiation of apoptotic cell death (Hughes MA et al. 2009; Oberst A et al. 2010). When caspase activity is inhibited under certain pathophysiological conditions (e.g., expression of caspase-8 inhibitory proteins such as CrmA and vICA after infection with cowpox virus or CMV) or by pharmacological agents, deubiquitinated RIPK1 is physically and functionally engaged by its homolog RIPK3 leading to formation of the necrosome, a necroptosis-inducing complex consisting of RIPK1 and RIPK3 (Tewari M & Dixit VM 1995; Fliss PM & Brune W 2012; Sawai H 2013; Moquin DM et al. 2013; Kalai M et al. 2002; Cho YS et al. 2009, He S et al. 2009, Zhang DW et al., 2009). Within the complex II procaspase-8 can also form heterodimers with cFLIP isoforms, FLIP long (L) and FLIP short (S), which are encoded by the NFkappaB target gene CFLAR (Irmler M et al. 1997; Boatright KM et al. 2004; Yu JW et al. 2009; Pop C et al. 2011). FLIP(S) appears to act purely as an antagonist of caspase-8 activity blocking apoptotic but promoting necroptotic cell death (Feoktistova et al. 2011). The regulatory function of FLIP(L) has been found to differ depending on its expression levels. FLIP(L) was shown to inhibit death receptor (DR)-mediated apoptosis only when expressed at high levels, while low cell levels of FLIP(L) enhanced DR signaling to apoptosis (Boatright KM et al. 2004; Okano H et al. 2003; Yerbes R et al. 2011; Yu JW et al. 2009; Hughes MA et al. 2016). In addition, caspase-8:FLIP(L) heterodimer activity within the TRADD:TRAF2:RIPK1:FADD:CASP8:FLIP(L) complex allowed cleavage of RIPK1 to cause the dissociation of the TRADD:TRAF2:RIP1:FADD:CASP8, thereby inhibiting RIPK1-mediated necroptosis (Feoktistova et al. 2011, 2012). TNF-α can also activate sphingomyelinase (SMASE, such as SMPD2,3) proteins to catalyze hydrolysis of sphingomyeline into ceramide (Adam D et al.1996; Adam-Klages S et al. 1998; Ségui B et al. 2001). Activation of neutral SMPD2,3 leads to an accumulation of ceramide at the cell surface and has proinflammatory effects. However, TNF can also activate the pro-apoptotic acidic SMASE via caspase-8 mediated activation of caspase-7 which in turn proteolytically cleaves and activates the 72kDa pro-A-SMase form (Edelmann B et al. 2011). Ceramide induces anti-proliferative and pro-apoptotic responses. Further, ceramide can be converted by ceramidase into sphingosine, which in turn is phosphorylated by sphingosine kinase into sphingosine-1-phosphate (S1P). S1P exerts the opposite biological effects to ceramide by activating cytoprotective signaling to promote cell growth counteracting the apoptotic stimuli (Cuvillier O et al. 1996). Thus, TNF-α-induced TNFR1 activation leads to divergent intracellular signaling networks with extensive cross-talk between the pro-apoptotic/necroptotic pathway, and the other NFkappaB, and MAPK pathways providing highly specific cell responses initiated by various types of stimuli.
References, PMID: 24098568, 19524513, 12861043, 1709737, 12040173, 23410748, 7531702, 23202447, 9620659, 1697688, 9933632, 8657285, 20308068, 19416807, 2258696, 21157428, 2119829, 12887920, 12620239, 20951169, 12181749, 8663014, 11435466, 19683492, 26990987, 19524512, 19498109, 21737330, 21235526, 10669637, 9217161, 16987412, 15209560, 22274400

Parent pathway: Death Receptor Signaling
Contains the pathways:
- Regulation of TNFR1 signaling
- TNFR1-induced proapoptotic signaling
- TNFR1-induced NF-kappa-B signaling pathway
- TNFR1-mediated ceramide production

Steps in order:

Step 1: TNF-α is cleaved by ADAM17 (TACE)
Equation: TNF(1-233) trimer [plasma membrane] => TNF-α trimer, soluble form [extracellular region] + TNF(1-76) trimer [plasma membrane]
Enzyme or catalyst: ADAM17 [plasma membrane], metalloendopeptidase activity (EC 3.4.24.-)
TNF-α is initially synthesized as a 26kDa transmembrane protein (membrane TNF-α), which is processed by proteolytic cleavage known as ectodomain shedding (Tang P et al. 1996). TNF-α-converting enzyme (TACE or ADAM17) mediates the cleavage of TNF-α generating the soluble 17kDa form (Robertshaw HJ & Brennan FM 2005). Inhibition of TACE activity resulted in an accumulation of unprocessed TNF-α on the cell surface of human monocytic cells (THP1) (Tabaka HN et al. 2012). Both membrane-bound and secreted forms of TNF-α are biologically active and may trigger different activities due to their differential capacities to stimulate TNFR1 and TNFR2. TNFR1 is efficiently activated by soluble and membrane TNF-α, TNFR2 signaling, however, is preferentially stimulated by membrane TNF-α while the soluble form has limited activity on this receptor despite efficient binding (Grell M et al. 1995; Grell M et al. 1998).
Where:
  TNF(1-233) trimer = complex of 3 TNF-a
  TNF-α trimer, soluble form = complex of 3 TNF(77-233)
  TNF(1-76) trimer = complex of 3 TNF(1-76)
  ADAM17 = complex of Zn2+, ADAM17(215-824)
References, PMID: 15556967, 22479555, 8521496, 8679576, 9435233
Next: step 4, step 3, step 2

Step 2: Soluble TNF-α binds TNFR1
Equation: TNF-α trimer, soluble form [extracellular region] + TNFRSF1A:BAG4 [plasma membrane] => soluble TNF-α:TNFR1 [plasma membrane] + 3 BAG4 [cytosol]
The soluble form of TNF-α is cleaved from membrane-anchored TNF-α and retains the ability to bind to TNF receptor 1(TNFR1) and TNFR2.
BAG4, also known as silencer of death domain (SODD), belongs to the BAG family of anti-apoptotic proteins. Mammalian BAG4 was found to associate with TNFR1 preventing receptor signaling in the absence of ligand (Jiang Y et al. 1999; Miki K and Eddy EM 2002). Furthermore, crystallographic data and biochemical analysis showed that TNFR1 forms inactive homodimers or homotrimers in the absence of TNF by the N-terminal domain, the pre ligand assembly domain (PLAD) (Chan FK et al. 2000; Wang YL et al. 2011). Upon TNF-α binding BAG4 is quickly released from TNFR1 and three receptor molecules form a complex with the TNF trimer. The TNF-α homologue ligand, lymphotoxin-alpha (LTA, also known as TNF-β), which as homotrimer only occurs as a soluble ligand, also interacts with TNFR1. LTA binds three receptor molecules and triggers the same effects as soluble TNF-alpha (Banner DW et al. 1993; Etemadi N et al. 2013).
The TNF-α:TNFR1 receptor complex then transmits the signal leading to cell death or survival. However, it remains unclear whether BAG4 binds to death domain of monomeric TNFR1 to prevent receptor oligomerization or recognizes receptor trimers to facilitate ATP-dependent TNFR1 trimer disassembly (Jiang Y et al. 1999; Miki K and Eddy EM 2002). Additionally, BAG4 is known to interact with HSP70, death receptor 3, and the anti-apoptotic protein Bcl-2 (Antoku et al. 2001; Brockmann et al. 2004; Jiang et al. 1999).
BAG4-overexpressing HeLa cells showed reduced cellular sensitivity to treatment with extracellular TNFalpha and CD95 ligand (Eichholtz-Wirth H et al. 2003). In addition, increased expression level of BAG4 in tumor cells leads to resistance of TNF-α-induced cell death and is associated with pancreatic cancer, some types of melanoma, acute lymphoblastic leukemia etc.(Ozawa et al. 2000; Tao H et ql. 2007; Reuland SN et al. 2013). The physiological relevance of BAG4 for TNFR1 signaling, however, is difficult to judge because BAG4 knockout mice have no or only a mild effect on pro-inflammatory TNF signaling and give no evidence for an inhibitory role of BAG4 in TNFR1-induced cell death (Takada H et al. 2003; Endres R et al. 2003).
Where:
  TNFRSF1A:BAG4 = complex of 3 BAG4, 3 TNFRSF1A(30-45)
  soluble TNF-α:TNFR1 = complex of TNF-α trimer, soluble form, 3 TNFRSF1A(30-45)
References, PMID: 12748303, 9915703, 8387891, 12944486, 10875917, 12706861, 23815148, 21689905, 11527400, 2848815, 17641854, 24737427, 10799310, 23190898, 14759524, 11909948
Next: step 6
Leads on, in another pathway, to: TNF-α:TNFR1 binds DENN/MADD (in Regulation of TNFR1 signaling); TNF-α:TNFR1 binds NSMAF (in TNFR1-mediated ceramide production)

Step 3: TNF-alpha inhibitors bind to TNF(1-233) trimer
Equation: TNF(1-233) trimer [plasma membrane] + TNF-alpha inhibitors [extracellular region] => TNF-alpha inhibitors:TNF(1-233) trimer [plasma membrane]
Clinical evidence and experimental studies in rodents suggest that signaling by soluble TNF is associated with chronic and excessive inflammation in autoimmune diseases, whereas signaling by the membrane form (as shown here) plays an essential role in resolving inflammation and maintaining immunity toward pathogens, especially to Mycobacterium tuberculosis (Perrier et al, 2013). The available TNF-alpha inhibitors (aducanumab, infliximab, certolizumab, etanercept, golimumab) neutralize both the soluble and the membrane form, which explains the increased susceptibility to infections. They are approved for juvenile and adult rheumatic and psoriatic arthritis, Crohn's disease, ulcerative colitis, ankylosing spondylitis, and several other rare diseases. Main side effects can be infections, lymphoma, congestive heart failure, a lupuslike syndrome, induction of auto-antibodies and injection site reactions. The incidence of all these effects is very low, however (Scheinfeld, 2004).
Where:
  TNF-alpha inhibitors = any of adalimumab (4860), certolizumab pegol (6774), etanercept (6789), golimumab (6776), infliximab (5004)
  TNF-alpha inhibitors:TNF(1-233) trimer = complex of TNF(1-233) trimer, TNF-alpha inhibitors
References, PMID: 17636564, 21091114, 15370396, 22649027

Step 4: TNF-alpha inhibitors bind to soluble TNF trimer
Equation: TNF-α trimer, soluble form + TNF-alpha inhibitors => TNF-alpha inhibitors:TNF-alpha trimer, soluble form
Location: extracellular region
Clinical evidence and experimental studies in rodents suggest that signaling by soluble TNF (as shown here) is associated with chronic and excessive inflammation in autoimmune diseases, whereas signaling by the membrane form plays an essential role in resolving inflammation and maintaining immunity toward pathogens, especially to Mycobacterium tuberculosis (Perrier et al, 2013). The available TNF-alpha inhibitors (aducanumab, infliximab, certolizumab, etanercept, golimumab) neutralize both the soluble and the membrane form, which explains the increased susceptibility to infections. They are approved for juvenile and adult rheumatic and psoriatic arthritis, Crohn's disease, ulcerative colitis, ankylosing spondylitis, and several other rare diseases. Main side effects can be infections, lymphoma, congestive heart failure, a lupuslike syndrome, induction of auto-antibodies and injection site reactions. The incidence of all these effects is very low, however (Scheinfeld, 2004).
Where:
  TNF-alpha inhibitors:TNF-alpha trimer, soluble form = complex of TNF-α trimer, soluble form, TNF-alpha inhibitors
References, PMID: 17636564, 21091114, 15370396, 22649027

Step 5: Membrane-anchored TNF-α binds TNFR1
Equation: TNF(1-233) trimer [plasma membrane] + TNFRSF1A:BAG4 [plasma membrane] => 3 BAG4 [cytosol] + TNF-α:TNFR1 [plasma membrane]
The inflammatory cytokine tumor necrosis factor (TNF)-α exerts its biological activity through the membrane bound (tmTNF-α) or soluble (sTNF-α) forms. Both sTNF-α and tmTNF-α ligands interact with either TNFR1 (p55, CD120a) or TNFR2 (p75, CD120b) on a variety of immune and nonimmune cell types.
Transmembrane TNF-α functions as a bipolar molecule that can transmit signals both as a ligand and as a receptor in a cell-to-cell contact fashion (Eissner G et al. 2004; Zhang H et al. 2008; Juhász K et al. 2013). As a ligand tmTNF-α binds to receptors TNFR1 or -R2 on TNF-responsive cells to initiate signaling pathways that lead among other things to cell death or NFkB-mediated expression of inflammatory genes. Binding of tmTNF-α by TNFRs can simultaneously induce a reverse signals transmiting back to the tmTNF-bearing cell. The molecular basis of TNF reverse signaling remains largely unexplored.
BAG4, also known as silencer of death domain (SODD), belongs to the BAG family of anti-apoptotic proteins. Mammalian BAG4 was found to associate with TNFR1 preventing receptor signaling in the absence of ligand (Jiang Y et al. 1999; Miki K and Eddy EM 2002). Furthermore, crystallographic data and biochemical analysis showed that TNFR1 forms inactive homodimers or homotrimers in the absence of TNF by the N-terminal domain, the pre ligand assembly domain (PLAD) (Chan FK et al. 2000; Wang YL et al. 2011). Upon TNF-alpha binding BAG4 is quickly released from TNFR1 and three receptor molecules form a complex with the TNF trimer.
The TNF-alpha:TNFR1 receptor complex then transmits the signal leading to cell death or survival. However, it remains unclear whether BAG4 binds to death domain of monomeric TNFR1 to prevent receptor oligomerization or recognizes receptor trimers to facilitate ATP-dependent TNFR1 trimer disassembly (Jiang Y et al. 1999; Miki K and Eddy EM 2002). Additionally, BAG4 is known to interact with HSP70, death receptor 3, and the anti-apoptotic protein Bcl-2 (Antoku et al. 2001; Brockmann et al. 2004; Jiang et al. 1999).
BAG4-overexpressing HeLa cells showed reduced cellular sensitivity to treatment with extracellular TNFalpha and CD95 ligand (Eichholtz-Wirth H et al. 2003). In addition, increased expression level of BAG4 in tumor cells leads to resistance of TNFalpha-induced cell death and is associated with pancreatic cancer, some types of melanoma, acute lymphoblastic leukemia etc.(Ozawa et al. 2000; Tao H et ql. 2007; Reuland SN et al. 2013). The physiological relevance of BAG4 for TNFR1 signaling, however, is difficult to judge because BAG4 knockout mice have no or only a mild effect on pro-inflammatory TNF signaling and give no evidence for an inhibitory role of BAG4 in TNFR1-induced cell death (Takada H et al. 2003; Endres R et al. 2003).
Where:
  TNF-α:TNFR1 = complex of TNF(1-233) trimer, 3 TNFRSF1A(30-45)
References, PMID: 12748303, 15450251, 9915703, 12944486, 12706861, 23557269, 8679576, 11527400, 2848815, 17641854, 24737427, 10799310, 23190898, 18550789, 14759524, 11909948
Next: step 6
Leads on, in another pathway, to: TNF-α:TNFR1 binds DENN/MADD (in Regulation of TNFR1 signaling); TNF-α:TNFR1 binds NSMAF (in TNFR1-mediated ceramide production)

Step 6: TNF:TNFR1 binds TRADD, TRAF2 and RIPK1
Equation: TNF-α trimer:TNFR1 trimer [plasma membrane] + 3 TRAF2 [cytosol] + RIPK1 [cytosol] + 3 TRADD [cytosol] => TNF-α:TNFR1:TRADD:RIPK1:TRAF2 [plasma membrane]
Once the TNF-α:TNFR1:TRADD:RIPK1 complex has been formed there is concomitant recruitment of TRAF2, BIRC2/3 (cIAP1/2) and then of the TAB2:TAK1 and the IKK complex. TRAF2 and BIRC (cIAP1) were found to form a complex in solution (Zheng C et al. 2010), suggesting that TNFR1:TRADD:RIPK1 receptor complex recruits the TRAF2:BIRC complex as a whole. However, the expression levels of BIRCs are typically lower compared to TRAF2 suggesting that TNF-stimulated TNFR1 complex may also recruit TRAF2 alone. RIPK1 and the TRAF2:cIAP1/2 can be released from TNFR1 receptor complex in a poorly understood process associated with internalization and after that there is the formation of a so called complex II containing the adapter protein FADD, caspase-8 and RIPK1. Complex II has the potential to activate caspase-8 (Micheau O & Tschopp J 2003). The steps leading to the JUN, NF kappaB or apoptotic pathways are rife with opportunities for modulation.
Where:
  TNF-α trimer:TNFR1 trimer = any of TNF-α:TNFR1, soluble TNF-α:TNFR1
  TNF-α:TNFR1:TRADD:RIPK1:TRAF2 = complex of TNF-α trimer:TNFR1 trimer, 3 TRAF2, RIPK1, 3 TRADD
References, PMID: 20385093, 12887920, 7758105
Leads on, in another pathway, to: TNF:TNFR1:TRADD:TRAF2:RIPK1 recruits BIRC2/3 (cIAP1/2) (in TNFR1-induced NF-kappa-B signaling pathway); TRADD:TRAF2:RIP1 dissociates from TNF-α:TNFR1 (in TNFR1-induced proapoptotic signaling)

Members (sub-pathways included) (62): 4860, 5004, 6774, 6776, 6789, ADAM17, BAG4, BIRC2, BIRC3, CASP8, CFLAR, CHUK, CLIP3, CYLD, FADD, IKBKB, IKBKE, IKBKG, MADD, MAP3K7, MAPKAPK2, MIB2, NSMAF, OPTN, OTUD1, OTUD7B, OTULIN, RACK1, RBCK1, RIPK1, RNF31, RPS27A, SHARPIN, SMPD2, SMPD3, SPATA2, SPPL2A, SPPL2B, STUB1, TAB1, TAB2, TAB3, TAX1BP1, TBK1, TNF, TNFAIP3, TNFRSF1A, TRADD, TRAF1, TRAF2, UBA52, UBB, UBC, UBE2D1, UBE2D2, UBE2D3, UBE2L3, ULK1, USP2, USP21, USP4, XIAP
Vaccinia virus WR genes: OPG199
Cowpox virus (Brighton Red) genes: OPG199
Human herpesvirus 5 strain AD169 genes: UL36